Network analysis of target genes
High-Throughput Analysis of Promoter Occupancy Reveals Direct Neural Targets of FOXP2, a Gene Mutated in Speech and Language Disorders. Sonja C.  Vernes, et al. Am J Hum Genet. 2007 Dec;81(6):1232-1250. PMC2276341, F3

Network analysis of target genes. Interaction networks were generated using Ingenuity pathway analysis. The figure shows one example of an important functional pathway identified via this approach, which centers on Wnt/β-catenin and IGF-1 signaling pathways. Genes shaded in gray were identified as significantly (P<.05) enriched in ChIP-chip analyses; others were brought into the pathway on the basis of relationships within the Ingenuity knowledge database. Solid and dotted lines represent direct and indirect interactions, respectively. Node shapes represent the class of molecule—vertical diamonds represent enzymes, horizontal diamonds represent peptidases, ovals represent transcription factors, squares represent cytokines, triangles represent kinases, hexagons represent translation factors, and circles represent other classes. Further information can be found at the Web site.

Candidate Homo sapiens genes, from OCR of the figure and alias matching: TCF12, NEUROD2, PMF1, GER, PIGC, TPO, SFRP4, ISLR
Candidate Mus musculus genes, from OCR of the figure and alias matching: Tcf12, Neurod2, Pmf1, Pigc, Tpo, Sfrp4, Islr
